Increase, Cytotoxicity (club cells)
Key event 770, AOP-Wiki

Level of organisation: Cellular
Cell type: Clara cell
Component: process cell death (GO:0008219), object Clara cell (CL:0000158), action increased
Downstream events: Increase, Necrosis (terminal bronchiolar cells)

Part of:
- Cytotoxicity leading to bronchioloalveolar adenomas and carcinomas (in mouse) (AOP 109, as molecular initiating event)

How it works:
This key event can be associated with Cyp2f2 bioactivation.